MNXR116957: L-aspartate:5-guanidino-3-methyl-2-oxopentanoate aminotransferase

Reaction: L-aspartate + (3R)-5-guanidino-3-methyl-2-oxopentanoate = (3R)-3-methyl-L-arginine + oxaloacetate
Mass and charge balanced.
Compounds:
- L-aspartate (MNXM1364497; chebi:29991), C4H6NO4, charge -1, SMILES [NH3+][C@@H](CC(=O)[O-])C(=O)[O-]
- (3R)-5-guanidino-3-methyl-2-oxopentanoate (MNXM5014; chebi:229580), C7H13N3O3, charge 0, SMILES C[C@H](CCNC(N)=[NH2+])C(=O)C(=O)[O-]
- (3R)-3-methyl-L-arginine (MNXM14588; chebi:229593), C7H17N4O2, charge 1, SMILES C[C@H](CCNC(N)=[NH2+])[C@H]([NH3+])C(=O)[O-]
- oxaloacetate (MNXM46; chebi:16452), C4H2O5, charge -2, SMILES O=C([O-])CC(=O)C(=O)[O-]
EC numbers: 2.6.1; 2.6.1.126 (L-aspartate:5-guanidino-3-methyl-2-oxopentanoate transaminase)

The same reaction in each source database:
- KEGG R13306 (L-aspartate:5-guanidino-3-methyl-2-oxopentanoate aminotransferase): L-Aspartate + (3R)-5-Guanidino-3-methyl-2-oxopentanoate <=> Oxaloacetate + (3R)-3-Methyl-L-arginine
- MetaCyc RXN-11457: 5-guanidino-3-methyl-2-oxopentanoate + L-aspartate <=> 3-methylarginine + oxaloacetate
- Rhea 78823: (3R)-5-guanidino-3-methyl-2-oxopentanoate + L-aspartate = (3R)-3-methyl-L-arginine + oxaloacetate
- ModelSEED rxn48311: L-Aspartate + 5-Guanidino-3-methyl-2-oxopentanoate = Oxaloacetate + 3-methylarginine
